CellML model: Potassium-mediated positive feedback in astroglia-neuron interaction

This CellML model is a tranlsation based on the orignal paper and Matlab code. The model runs in both COR and OpenCell to recreate the published results. This particular version of the model recreates Figure 2A, with a stimulus duration of 0.3s.
ABSTRACT: The chain of events where a neural activity-induced elevation of the extracellular space (ECS) potassium concentration ([K+]o) is followed by a decreased neuronal firing threshold which in turn causes increased neural activity, represents a positive feedback loop. Here we combine a relatively detailed model of glial membrane transport of water and ions and a Hodgkin-Huxley type neuron model to examine the effectof perturbing the magnitudes of transport rates in the glial membrane that may influence this feedback. The perturbations reflect pathological conditions and/or heterogeneity in glial membrane transporter density. When exposed to elevated [K+]o, the combined model responds either (i) by a brief period of neuronal firing followed by a rapid drop in [K+]o or (ii) by a much longer period where the neuron experiences depolarization block during which [K+]o first increases and later slowly returns to baseline levels. By solving the model equations repeatedly for a large number of empirically valid parameter sets, we find that both the high [K+]o-induced duration of neuronal firing and the prevalence of depolarization block show high sensitivities to variation in the time scale of the glial membrane dynamics and to the magnitudes of the sodium-potassium pump rate and the potassium ion channel conductance. In contrast, firing duration is much less sensitive to perturbations of the magnitude of Na+/K+/2Cl- (NKCC1) cotransporter permeability and Na+/2HCO-3 (NBC) cotransporter conductance. An analysis focusing on the model's ability to fire spontaneously discloses the feedback mechanism and allows us to predict which combinations of ion concentrations that give rise to spontaneous firing of action potentials. The results suggest that when [K+]o becomes elevated, spatiotemporal heterogenity of ion and water transport across the astroglialmembrane in the brainmay cause very different potassium clearance profiles that are possibly of biomedical importance. The above insights point to the importance of combining neuronal and astroglial models of some sophistication in order to disclose phenomena associated with the astroglia-neuron interaction.

Component Vm_n
  values: Vm_n = -70 millivolt, Cm = 1 microF per cm2, t0 = 100 millisecond, t1 = 400 millisecond
  d(Vm_n)/dtime = 0.001 * (-(i_NaT + i_NaP + i_leakNa + i_KDR + i_KA + i_leakK + i_leakf + i_NaKATPase_n) + i_app) / Cm
  i_app = {1500 if time >= t0 and time <= t1; otherwise 0}
Component i_NaT
  values: gNaT = 5000 microS per cm2
  i_NaT = gNaT * m^3 * h * (Vm_n - ENa_n)
  J_NaT = gNaT * m^3 * h * (Vm_n - ENa_n) / F
Component i_NaT_m_gate
  values: m = 0.005
  alpha_m = 0.32 * (-Vm_n - 51.9) / (exp(-(0.25 * Vm_n + 12.975)) - 1)
  beta_m = 0.28 * (Vm_n + 24.89) / (exp(0.2 * Vm_n + 4.978) - 1)
  d(m)/dtime = alpha_m * (1 - m) - beta_m * m
Component i_NaT_h_gate
  values: h = 0.9961
  alpha_h = 0.128 * exp(-(0.056 * Vm_n + 2.94))
  beta_h = 4 / (exp(-(0.2 * Vm_n + 6)) + 1)
  d(h)/dtime = alpha_h * (1 - h) - beta_h * h
Component i_NaP
  values: gNaP = 150 microS per cm2
  i_NaP = gNaP * m^2 * h * (Vm_n - ENa_n)
  J_NaP = gNaP * m^2 * h * (Vm_n - ENa_n) / F
Component i_NaP_m_gate
  values: m = 0.0129, tau_activation = 6 millisecond
  alpha_m = 1 / tau_activation * 1 / (exp(-(0.143 * Vm_n + 5.67)) + 1)
  beta_m = 1 / tau_activation * exp(-(0.143 * Vm_n + 5.67)) / (exp(-(0.143 * Vm_n + 5.67)) + 1)
  d(m)/dtime = alpha_m * (1 - m) - beta_m * m
Component i_NaP_h_gate
  values: h = 0.9718
  alpha_h = 5.12e-08 * exp(-(0.056 * Vm_n + 2.94))
  beta_h = 1.6e-06 / (exp(-(0.2 * Vm_n + 8)) + 1)
  d(h)/dtime = alpha_h * (1 - h) - beta_h * h
Component i_KDR
  values: gKDR = 5000 microS per cm2
  i_KDR = gKDR * n^2 * (Vm_n - EK_n)
  J_KDR = gKDR * n^2 * (Vm_n - EK_n) / F
Component i_KDR_n_gate
  values: n = 0.0012
  alpha_n = 0.016 * (-Vm_n - 34.9) / (exp(-(0.2 * Vm_n + 6.98)) - 1)
  beta_n = 0.25 * exp(-(0.025 * Vm_n + 1.25))
  d(n)/dtime = alpha_n * (1 - n) - beta_n * n
Component i_KA
  values: gKA = 1000 microS per cm2
  i_KA = gKA * m^2 * h * (Vm_n - EK_n)
  J_KA = gKA * m^2 * h * (Vm_n - EK_n) / F
Component i_KA_m_gate
  values: m = 0.1193
  alpha_m = 0.02 * (-Vm_n - 56.9) / (exp(-(0.1 * Vm_n + 5.69)) - 1)
  beta_m = 0.0175 * (Vm_n + 29.9) / (exp(0.1 * Vm_n + 2.99) - 1)
  d(m)/dtime = alpha_m * (1 - m) - beta_m * m
Component i_KA_h_gate
  values: h = 0.1205
  alpha_h = 0.016 * exp(-(0.056 * Vm_n + 4.61))
  beta_h = 0.5 / (exp(-(0.2 * Vm_n + 11.98)) + 1)
  d(h)/dtime = alpha_h * (1 - h) - beta_h * h
Component i_NaKATPase_n
  values: I_NaKATPase_n_max = 0.0289 picomole per cm2 millisecond
  i_NaKATPase_n = J_NaKATPase_n * F
  J_NaKATPase_n = I_NaKATPase_n_max * Nan^1.5 / (Nan^1.5 + KmNa^1.5) * Ko / (Ko + KmK)
Component i_leakNa
  values: gleakNa = 20 microS per cm2
  i_leakNa = gleakNa * (Vm_n - ENa_n)
  J_leakNa = gleakNa * (Vm_n - ENa_n) / F
Component i_leakK
  values: gleakK = 66.06 microS per cm2
  i_leakK = gleakK * (Vm_n - EK_n)
  J_leakK = gleakK * (Vm_n - EK_n) / F
Component i_leakf
  values: gleakf = 10 microS per cm2
  i_leakf = gleakf * (Vm_n - Ef_n)
Component Vm_g
  Vm_g = (gNa * ENa_g + gK * EK_g + gCl * ECl_g + gNBC * ENBC_g) / (gNa + gK + gCl + gNBC) - F * J_NaKATPase_g / (gNa + gK + gCl + gNBC)
Component J_Na
  values: gNa = 5 microS per cm2
  J_Na = gNa * (Vm_g - ENa_g) / F
Component J_K
  values: gK = 84.81 microS per cm2
  J_K = gK * (Vm_g - EK_g) / F
Component J_NaKATPase_g
  values: I_NaKATPase_g_max = 0.0058 picomole per cm2 millisecond
  J_NaKATPase_g = I_NaKATPase_g_max * Nag^1.5 / (Nag^1.5 + KmNa^1.5) * Ko / (Ko + KmK)
Component J_NBC
  values: gNBC = 80 microS per cm2
  J_NBC = gNBC * (Vm_g - ENBC_g) / F
Component J_NKCC1
  values: gNKCC1 = 2 microS per cm2
  J_NKCC1 = {(Ko - P_Ko)^10 / ((Ko - P_Ko)^10 + 0.03^10) * Psi * gNKCC1 * ln(Ko / Kg * Nao / Nag * (Clo / Clg)^2) / F if Ko > P_Ko; otherwise 0}
Component N_Nag
  values: N_Nag = 0.75 nanomole per cm2
  d(N_Nag)/dtime = dN_Nag_dt
  dN_Nag_dt = 0.01 * (-J_Na - 3 * J_NaKATPase_g + J_NKCC1 + J_NBC)
Component N_Kg
  values: N_Kg = 5 nanomole per cm2
  d(N_Kg)/dtime = dN_Kg_dt
  dN_Kg_dt = 0.01 * (-J_K + 2 * J_NaKATPase_g + J_NKCC1)
Component wg
  values: wg = 0.05 micrometre
  d(wg)/dtime = 10 * Lp * (Nag + Kg + Clg + HCO3g + Xg / wg - (Nao + Ko + Clo + HCO3o))
Component wo
  wo = P_wg + P_wo - wg
Component N_Nao
  values: N_Nao = 3.65 nanomole per cm2
  d(N_Nao)/dtime = 0.01 * (3 * J_NaKATPase_n + J_NaT + J_NaP + J_leakNa - 100 * dN_Nag_dt)
Component N_Ko
  values: N_Ko = 0.075 nanomole per cm2
  d(N_Ko)/dtime = 0.01 * (J_KDR + J_KA + J_leakK - 2 * J_NaKATPase_n - 100 * dN_Kg_dt)
Component N_HCO3o
  values: N_HCO3o = 0.375 nanomole per cm2
  d(N_HCO3o)/dtime = (-0.01) * 2 * J_NBC
Component electric_potentials
  values: Ef_n = -70 millivolt
  ENa_n = Psi * ln(Nao / Nan)
  EK_n = Psi * ln(Ko / Kn)
  ENa_g = Psi * ln(Nao / Nag)
  EK_g = Psi * ln(Ko / Kg)
  ECl_g = (-1) * Psi * ln(Clo / Clg)
  ENBC_g = (-Psi) * ln(Nao / Nag * (HCO3o / HCO3g)^2)
Component ion_concentrations
  values: P_Ko = 3 millimolar, P_Vm_g = -85 millivolt, P_Cln = 50 millimolar, P_Nan = 10 millimolar, P_Nao = 146 millimolar, P_Nag = 15 millimolar, P_Kn = 130 millimolar, P_Kg = 100 millimolar, P_HCO3o = 15 millimolar, P_wn = 0.05 micrometre
  P_Clo = P_Nao + P_Ko - P_HCO3o
  P_HCO3g = P_HCO3o * sqrt(P_Nao / P_Nag * exp(P_Vm_g / Psi))
  P_Clg = P_Clo * exp(P_Vm_g / Psi)
  Kg = N_Kg / wg
  Ko = N_Ko / wo
  Kn = (P_wn * P_Kn + P_wg * P_Kg + P_wo * P_Ko - (N_Ko + N_Kg)) / P_wn
  Nag = N_Nag / wg
  Nao = N_Nao / wo
  Nan = (P_wn * P_Nan + P_wg * P_Nag + P_wo * P_Nao - (N_Nao + N_Nag)) / P_wn
  Clg = Nag + Kg - (HCO3g + rho * Xg / wg)
  Cln = P_Cln + Nan - P_Nan + Kn - P_Kn
  Clo = (P_wg * P_Clg + P_wo * P_Clo + P_wn * P_Cln - (wg * Clg + P_wn * Cln)) / wo
  HCO3o = N_HCO3o / wo
  HCO3g = (P_wg * P_HCO3g + P_wo * P_HCO3o - N_HCO3o) / wg
Component model_parameters
  values: F = 96490 coulomb per mole, KmNa = 10 millimolar, KmK = 1.5 millimolar, gCl = 50 microS per cm2, Lp = 2e-08 cm per second millimolar, Xg = 8.45 millimolar micrometre, rho = 0.5975, P_wo = 0.025 micrometre, P_wg = 0.05 micrometre, R = 8.315 joule per mole kelvin, T = 300 kelvin
  Psi = 1000 * R * T / F